Text mining of the figure suggests these Homo sapiens genes: ACTB, APOA4, SYK, IL1B, MYD88

Caption: Signaling pathway for yeast β-glucans in teleost fish organisms. Proposed scheme of the β-glucan activation pathway in fish. (1) Intestinal epithelial enterocytes synthesize metabolic proteins activated by yeast β-glucan that secretes them into the systemic circulation. (2) Recognition of β-glucan by pathogen-associated molecular pattern receptors (PAMPs) that generate innate cellular immune responses and gene expression through translocation of the nuclear factor kappa beta (NF-κB) by phosphorylation, ubiquitination, and protein degradation. (3) Production of pro- and anti-inflammatory cytokines, receptors, and other proteins that activate the communication and activity of the adaptive immune system. (4) Production of immunoglobulins by B cells activated by the recognition of β-glucan.
Paper: Yeast β-Glucans as Fish Immunomodulators: A Review. Cristian Machuca, et al. Animals (Basel). 2022 Aug;12(16):2154. PMC9405025, F3
Pathway figure: Yeast Beta-Glucans as Fish Immunomodulators: A Review
